Regulation mechanisms of LMM proteins in rice
Lesion Mimic Mutant: An Ideal Genetic Material for Deciphering the Balance Between Plant Immunity and Growth. Huilin Chen, et al. Rice (N Y). 2025;18(NA). PMC12069192, F2

The regulation mechanisms of LMM proteins in rice. The proteins in blue are involved in transcription and protein translation; the proteins in red are involved in ubiquitin–proteasome pathway; the proteins in yellow are involved in protein phosphorylation; the proteins in orange are involved in vesicle trafficking; the proteins in green are involved in metabolic pathway; the proteins in purple are involved in other regulation pathway; the proteins in indigo blue are involved in phytohormone signaling; the proteins in pink represent the interaction factors of the LMM proteins. Proteins represented by dashed lines indicate those with unclear subcellular localization, whereas proteins represented by solid lines indicate those with clear subcellular localization. The dashed arrows indicate that the regulatory pathway is unclear. PES, Peroxisomes; MVB, multivesicular bodies; PPB, porphobilinogen; HYMB, hydroxymethylbilane; ABAld, abscisyl aldehyde; RCC, red chlorophyll catabolite; pFCC, primary fluorescent chlorophyll catabolite; Xoc, X. oryzae pv. Oryzicola

Text mining of the figure suggests these Homo sapiens genes: RAB5A, RBL1, COP1, C2
